Pathway figure: Cordyceps militaris adenine metabolic pathway
Paper: PMC7123108
Possible Homo sapiens genes, matched automatically to the figure's text: ADK, NT5E, ADA, PNP
